4-hydroxycoumarin and dicoumarol biosynthesis (MetaCyc pathway; reactions matched in BKMS-react)

- 2,3',4,6-tetrahydroxybenzophenone synthase (EC 2.3.1.151); 3,5-dihydroxybiphenyl synthase (EC 2.3.1.177); 4-hydroxycoumarin synthase (EC 2.3.1.208): malonyl-CoA + 2-hydroxybenzoyl-CoA = 2 CoA + 4-hydroxycoumarin + CO2
   note: natural substrates
   ids: MetaCyc RXN-11171; SABIO-RK 14429; BRENDA BR50286
-  (EC SPONTANEOUS): 4-hydroxycoumarin + formaldehyde = dicoumarol + H2O
   note: Two molecules of 4-hydroxycoumarin can spontaneously combine with formaldehyde to give dicoumarol. Dicoumarol causes internal bleeding in livestock and is the forerunner of the warfarin group of medicinal anticoagulants.; natural substrates
   ids: MetaCyc RXN-13647
Gene names in square brackets are Swiss-Prot proteins with that EC number.